SGCD (sarcoglycan, delta (35kDa dystrophin-associated glycoprotein))
Signalling relations curated in SPIKE. Organism: Homo sapiens.

- Member of: Sarcoglycan complex  (complex)
- Interacts with: FLNC (Y2H) [PMID 10629222]